bZIP transcription factor complex, BATF-NFE2L1
Organism: Homo sapiens
Complex Portal accession: CPX-7015
Also called: NFE2L1-BATF transcription factor complex
Assembly: Heterodimer

Transcription factor complex which binds to a specific DNA consensus sequence to regulate transcription. The DNA recognition sequence depends on the composition of the bZIP dimer with the complex either binding to the preferred region of one of the partners or to a novel bZIP cognate site.

Properties: Dimerization is mediated by the basic leucine-zipper (bZIP) 60-80 amino acid domain, consisting of a highly conserved DNA binding basic region and a more diversified leucine zipper dimerization region. The latter domain adopts an alpha helical structure where leucine, or leucine-like, side chains line up on the same side of the helix and interact with the alpha helix of the leucine zipper of the other family member to enable dimer formation. DNA binding specificity appears to be linked to low-affinity binding sites which guide transcription factors to their cognate target sites.

Gene Ontology: regulation of transcription by RNA polymerase II (GO:0006357); nucleus (GO:0005634); RNA polymerase II transcription regulatory region sequence-specific DNA binding (GO:0000977); DNA-binding transcription factor activity, RNA polymerase II-specific (GO:0000981); RNA polymerase II transcription regulator complex (GO:0090575)

Components:
NFE2L1 processed chain (Endoplasmic reticulum membrane sensor NFE2L1, UniProt Q14494-PRO_0000443103), 1 copy
BATF (Basic leucine zipper transcriptional factor ATF-like, UniProt Q16520), 1 copy

Evidence: physical interaction evidence used in manual assertion (ECO:0000353); intact:EBI-10892233
References: PMID 20102225, PMID 28186491, PMID 23661758